Pathway: proteasomal Pup-dependent pathway
Organism: Corynebacterium glutamicum (strain R)

Class: Protein degradation

Member: Pup--protein ligase, gene pafA (cgR_1554), UniProt A4QE80, EC 6.3.1.19
  ATP + [prokaryotic ubiquitin-like protein]-L-glutamate + [protein]-L-lysine = ADP + phosphate + N(6)-([prokaryotic ubiquitin-like protein]-gamma-L-glutamyl)-[protein]-L-lysine.
  Function: Catalyzes the covalent attachment of the prokaryotic ubiquitin-like protein modifier Pup to the proteasomal substrate proteins, thereby targeting them for proteasomal degradation. This tagging system is termed pupylation. The ligation reaction involves the side-chain carboxylate of the C-terminal glutamate of Pup and the side-chain amino group of a substrate lysine.
  Evidence for the pathway: by sequence model
Member: Prokaryotic ubiquitin-like protein Pup, gene pup (cgR_1555), UniProt A4QE81
  Function: Protein modifier that is covalently attached to lysine residues of substrate proteins, thereby targeting them for proteasomal degradation. The tagging system is termed pupylation.
  Evidence for the pathway: by sequence model
